Mrpl38 (MGI:MGI:1926269)
GO-CAM causal activity model. Organism: Mus musculus.

Annotated activities:
- Mrpl38 has no recorded molecular function [no data found: GO_REF:0000015]
Other statements:
- Mrpl38 (located in mitochondrial ribosome) [sequence similarity: PMID 10600119]
- Mrpl38 (located in mitochondrion) [high throughput direct assay: PMID 18614015]